# CAP(C)-CAP(E) complex

Organism: Homo sapiens

## Subunits
Structural maintenance of chromosomes protein 2 (SMC2, UniProt O95347). Central component of the condensin complex, a complex required for conversion of interphase chromatin into mitotic-like condense chromosomes. The condensin complex probably introduces positive supercoils into relaxed DNA in the presence of type I topoisomerases and converts nicked DNA into positive knotted forms in the presence of type II topoisomerases.
Structural maintenance of chromosomes protein 4 (SMC4, UniProt Q9NTJ3). Central component of the condensin complex, a complex required for conversion of interphase chromatin into mitotic-like condense chromosomes. The condensin complex probably introduces positive supercoils into relaxed DNA in the presence of type I topoisomerases and converts nicked DNA into positive knotted forms in the presence of type II topoisomerases.